Pathway: chorismate biosynthesis
Organism: Synechococcus sp. (strain CC9311)

Class: Metabolic intermediate biosynthesis

Sub-pathway: chorismate from D-erythrose 4-phosphate and phosphoenolpyruvate
Step 6 of 7: 3-phosphoshikimate 1-carboxyvinyltransferase, gene aroA (sync_1537), UniProt Q0I9Y0, EC 2.5.1.19
  3-phosphoshikimate + phosphoenolpyruvate => 5-O-(1-carboxyvinyl)-3-phosphoshikimate + phosphate [RHEA:21256]
  Location: Cytoplasm
  Function: Catalyzes the transfer of the enolpyruvyl moiety of phosphoenolpyruvate (PEP) to the 5-hydroxyl of shikimate-3-phosphate (S3P) to produce enolpyruvyl shikimate-3-phosphate and inorganic phosphate.
  Evidence for the pathway: by sequence model
Step 7 of 7: Chorismate synthase, gene aroC (sync_0358), UniProt Q0ID82, EC 4.2.3.5
  5-O-(1-carboxyvinyl)-3-phosphoshikimate = chorismate + phosphate [RHEA:21020]
  Cofactors: FMNH2
  Function: Catalyzes the anti-1,4-elimination of the C-3 phosphate and the C-6 proR hydrogen from 5-enolpyruvylshikimate-3-phosphate (EPSP) to yield chorismate, which is the branch point compound that serves as the starting substrate for the three terminal pathways of aromatic amino acid biosynthesis. This reaction introduces a second double bond into the aromatic ring system.
  Evidence for the pathway: by sequence model
